Ganglioside GalNAc-GM1b(NeuGc)(d20:1(4E))
=========================================

SwissLipids class SLM:000758540.
Synonyms: N-acetyl-beta-D-galactosaminyl-(1->4)-[alpha-N-glycoloylneuraminosyl-(2->3)]-beta-D-galactosyl-(1->3)-N-acetyl-beta-D-galactosaminyl-(1->4)-beta-D-galactosyl-(1->4)-beta-D-glucosyl-(1<->1')-ceramide(d20:1(4E))(1-)
Parent class: N-acetyl-beta-D-galactosaminyl-(1->4)-[alpha-N-glycoloylneuraminosyl-(2->3)]-beta-D-galactosyl-(1->3)-N-acetyl-beta-D-galactosaminyl-(1->4)-beta-D-galactosyl-(1->4)-beta-D-glucosyl-(11')-ceramide(1-)
Formula: C66H112N4O37R
SMILES: O[C@H]1[C@H]([C@H](O[C@H]([C@@H]1O)O[C@@H]2[C@H](O[C@@H](OC[C@@H]([C@@H](/C=C/CCCCCCCCCCCCCCC)O)NC(=O)*)[C@@H]([C@H]2O)O)CO)CO)O[C@H]3[C@@H]([C@H]([C@@H](O)[C@H](O3)CO)O[C@@H]4O[C@@H]([C@@H]([C@@H]([C@H]4O)O[C@]5(O[C@]([C@@H]([C@H](C5)O)NC(CO)=O)([C@@H]([C@@H](CO)O)O)[H])C([O-])=O)O[C@H]6[C@@H]([C@H]([C@@H](O)[C@H](O6)CO)O)NC(C)=O)CO)NC(C)=O
ChEBI: CHEBI:141981
Lipid structures in the class: 85